Pseudomonas aeruginosa PA14 (BioModels MODEL2205090001): beta-Alanine metabolism
Organism: Pseudomonas aeruginosa UCBPP-PA14
8 reactions and 10 genes.
The model assigns no subsystems; reactions are grouped by the KEGG pathway of their KEGG reaction, so a group may be only a fragment of its pathway.

1. Aminobutyraldehyde dehydrogenase (ABUTD), EC 1.2.1.3, 1.2.1.-, 1.2.1.19, 1.2.1.54
   4-Aminobutanal + H2O + NAD+ => 4-Aminobutanoate + 2 H+ + NADH  (cytosol)
   Genes: PA14_70140 or PA14_35880

2. Aspartate 1-decarboxylase (ASP1DC), EC 4.1.1.15, 4.1.1.11
   L-Aspartate + H+ => Beta-Alanine + CO2  (cytosol)
   Genes: PA14_62600

3. B alanine pyruvate aminotransferase (APATr), EC 2.6.1.18
   Beta-Alanine + Pyruvate <=> L-Alanine + Malonate semialdehyde  (cytosol)
   Genes: PA14_01620

4. Methylmalonate-semialdehyde dehydrogenase (malonic semialdehyde) (MMSAD3), EC 1.2.1.-, 1.2.1.18, 1.2.1.27
   CoA + Malonate semialdehyde + NAD+ => Acetyl-CoA + CO2 + NADH  (cytosol)
   Genes: PA14_01600

5. Pantothenate synthase (PANTS), EC 6.3.2.1
   Beta-Alanine + ATP + (R)-Pantoate => AMP + H+ + (R)-Pantothenate + Diphosphate  (cytosol)
   Genes: PA14_62590

6. Dihydropyrimidinase (5,6-dihydrouracil) (DHPM1), EC 3.5.2.2
   5,6-dihydrouracil + H2O => H+ + N-Carbamoyl-beta-alanine  (cytosol)
   Genes: PA14_05770

7. B-ureidopropionase (UPPN), EC 3.5.1.6, 3.5.1.87
   2 H+ + H2O + N-Carbamoyl-beta-alanine => Beta-Alanine + CO2 + Ammonium  (cytosol)
   Genes: PA14_05810

8. Dihydrouracil dehydrogenase (NADP) (DURAD), EC 1.3.1.2, 1.3.1.1, 1.4.1.13, 1.4.1.14
   5,6-dihydrouracil + NADP+ <=> H+ + NADPH + Uracil  (cytosol)
   Genes: PA14_05740 and PA14_05750